Organism: Homo sapiens

Regulation collected from pathway and interaction resources:
Signalling regulators without a cited paper, each acts on [this complex]: WNT1, WNT3, WNT3A, WNT5A [CellPhoneDB]

Intercellular roles and location: cell surface, extracellular, plasma membrane, plasma membrane transmembrane, receptor, transmembrane

Target: FZD8+RYK
Identifier: complex of P34925_Q9H461